selenate reductase (cytochrome c)
Rhea reaction RHEA:80603

Enzyme classification: EC 1.97.1.9, selenate reductase (cytochrome c)
Equation: selenite + 2 Fe(III)-[cytochrome c] + H2O = 2 Fe(II)-[cytochrome] + selenate + 2 H(+)
Participants:
- selenite [selenite(2−)]: CHEBI:18212; formula O3Se, charge -2; SMILES O=[Se]([O-])[O-]
- H2O [water]: CHEBI:15377; formula H2O, charge 0; SMILES O
- 2 x Fe(III)-[cytochrome c]: GENERIC:14399; reactive part Fe(3+) (CHEBI:29034)
- 2 x Fe(II)-[cytochrome]: GENERIC:11778; reactive part Fe(2+) (CHEBI:29033)
- 2 x H(+) [hydron]: CHEBI:15378; formula H, charge 1; SMILES [H+]
- selenate: CHEBI:15075; formula O4Se, charge -2; SMILES O=[Se](=O)([O-])[O-]
Reaction SMILES (left to right): O=[Se]([O-])[O-].[Fe+3].[Fe+3].[H]O[H]>>[Fe+2].[Fe+2].O=[Se](=O)([O-])[O-].[H+].[H+]
Status: approved, chemically balanced.
Gene Ontology function: GO:0033797 selenate reductase activity
Cross-references: MetaCyc RXN0-2101
Specific form of: selenite + A + H2O = selenate + AH2 (RHEA:14029)

Enzymes curated in Swiss-Prot (3 proteins, 1 organisms):
- Thauera selenatis: serC, Selenate reductase subunit gamma (Q9S1G7; physiological direction right-to-left; experimental; PMID:20388716); serB, Selenate reductase subunit beta (Q9S1G9; physiological direction right-to-left; experimental; PMID:20388716); serA, Selenate reductase subunit alpha (Q9S1H0; physiological direction right-to-left; experimental; PMID:20388716)

Literature: PMID:1429454, PMID:10525169, PMID:14730999, PMID:20388716, PMID:9295321, PMID:10826693
